Relations of Homo sapiens OR4K1 in Comparative Toxicogenomics Database, through Pathway Commons

OR4K1 is affected by all-trans-retinoic acid [PMID 33167477]; arsenite(3-) [PMID 23974009]; benzo[a]pyrene [PMID 27901495]; bisphenol A [PMID 31601247]; cadmium atom [PMID 24376830].